iSSON_1240: Murein Biosynthesis
Organism: Shigella sonnei Ss046
15 reactions and 9 genes.

reaction | equation | compartment | EC | gene rule | PMID
Murein polymerizing transglycosylase | 2 Undecaprenyl-diphospho-N-acetylmuramoyl-(N-acetylglucosamine)-L-ala-D-glu-meso-2,6-diaminopimeloyl-D-ala-D-ala [cytosol] → 2 H+ [cytosol] + Two linked disacharide pentapeptide murein units (uncrosslinked, middle of chain) [periplasm] + 2 Undecaprenyl diphosphate [cytosol] | several | - | (mrcA [SSON_3527] and mviN [SSON_1089]) or (mrcB [SSON_0161] and mviN [SSON_1089]) or (mviN [SSON_1089] and pbpC [SSON_2601]) | -
Murein crosslinking transpeptidase 1A:(A2pm->D-ala) (periplasm) | Two linked disacharide pentapeptide murein units (uncrosslinked, middle of chain) → D-Alanine + Two disacharide linked murein units, pentapeptide crosslinked tetrapeptide (A2pm->D-ala) (middle of chain) | periplasm | - | ftsI [SSON_0092] or mrdA [SSON_0589] or mrcB [SSON_0161] or mrcA [SSON_3527] | -
Murein D,D-carboxypeptidase (murein5px4p) (periplasm) | H2O + Two disacharide linked murein units, pentapeptide crosslinked tetrapeptide (A2pm->D-ala) (middle of chain) → D-Alanine + Two disacharide linked murein units, tetrapeptide corsslinked tetrapeptide (A2pm->D-ala) (middle of chain) | periplasm | 3.4.16.4 | dacA [SSON_0586] or dacB [SSON_3330] or dacD [SSON_2080] | -
Murein L,D-carboxypeptidase (murein5px4p) (periplasm) | H2O + Two disacharide linked murein units, pentapeptide crosslinked tetrapeptide (A2pm->D-ala) (middle of chain) → D-Alanyl-D-alanine + Two disacharide linked murein units, tripeptide crosslinked tetrapeptide (A2pm->D-ala) (middle of chain) | periplasm | 3.4.17.13 | - | -
Murein crosslinking transpeptidase 1B:(A2pm->A2pm) (periplasm) | Two linked disacharide pentapeptide murein units (uncrosslinked, middle of chain) → D-Alanyl-D-alanine + Two disacharide linked murein units, pentapeptide corsslinked tripeptide (A2pm->A2pm) (middle of chain) | periplasm | - | mrcB [SSON_0161] or mrcA [SSON_3527] | -
Murein L,D-carboxypeptidase (murein5px3p) (periplasm) | H2O + Two disacharide linked murein units, pentapeptide corsslinked tripeptide (A2pm->A2pm) (middle of chain) → D-Alanyl-D-alanine + Two disacharide linked murein units, tripeptide crosslinked tripeptide (A2pm->A2pm) (middle of chain) | periplasm | 3.4.17.13 | - | -
Murein D,D-carboxypeptidase (murein5p5p) (periplasm) | H2O + Two linked disacharide pentapeptide murein units (uncrosslinked, middle of chain) → D-Alanine + Two linked disacharide pentapeptide and tetrapeptide murein units (uncrosslinked, middle of chain) | periplasm | 3.4.16.4 | dacA [SSON_0586] or dacB [SSON_3330] or dacD [SSON_2080] | -
Murein D,D-carboxypeptidase (murein5p4p) (periplasm) | H2O + Two linked disacharide pentapeptide and tetrapeptide murein units (uncrosslinked, middle of chain) → D-Alanine + Two linked disacharide tetrapeptide murein units (uncrosslinked, middle of chain) | periplasm | 3.4.16.4 | dacA [SSON_0586] or dacB [SSON_3330] or dacD [SSON_2080] | -
Murein L,D-carboxypeptidase (murein4p4p) (periplasm) | H2O + Two linked disacharide tetrapeptide murein units (uncrosslinked, middle of chain) → D-Alanine + Two linked disacharide tetrapeptide and tripeptide murein units (uncrosslinked, middle of chain) | periplasm | 3.4.17.13 | - | -
Murein L,D-carboxypeptidase (murein4p3p) (periplasm) | H2O + Two linked disacharide tetrapeptide and tripeptide murein units (uncrosslinked, middle of chain) → D-Alanine + Two linked disacharide tripeptide murein units (uncrosslinked, middle of chain) | periplasm | 3.4.17.13 | - | -
Murein L,D-carboxypeptidase (murein5p5p) (periplasm) | H2O + Two linked disacharide pentapeptide murein units (uncrosslinked, middle of chain) → D-Alanyl-D-alanine + Two linked disacharide pentapeptide and tripeptide murein units (uncrosslinked, middle of chain) | periplasm | 3.4.17.13 | - | -
Murein D,D-carboxypeptidase (murein5p3p) (periplasm) | H2O + Two linked disacharide pentapeptide and tripeptide murein units (uncrosslinked, middle of chain) → D-Alanine + Two linked disacharide tetrapeptide and tripeptide murein units (uncrosslinked, middle of chain) | periplasm | 3.4.16.4 | dacA [SSON_0586] or dacB [SSON_3330] or dacD [SSON_2080] | -
Murein polymerizing transglycosylase 2 (three linked units) | Two linked disacharide pentapeptide murein units (uncrosslinked, middle of chain) [periplasm] + Undecaprenyl-diphospho-N-acetylmuramoyl-(N-acetylglucosamine)-L-ala-D-glu-meso-2,6-diaminopimeloyl-D-ala-D-ala [cytosol] → H+ [cytosol] + Three linked disacharide pentapeptide murein units (uncrosslinked, middle of chain) [periplasm] + Undecaprenyl diphosphate [cytosol] | several | - | (mrcA [SSON_3527] and mviN [SSON_1089]) or (mrcB [SSON_0161] and mviN [SSON_1089]) or (mviN [SSON_1089] and pbpC [SSON_2601]) | -
Murein crosslinking transpeptidase 1A:(A2pm->D-ala) (periplasm) | Three linked disacharide pentapeptide murein units (uncrosslinked, middle of chain) → 2 D-Alanine + Three disacharide linked murein units (pentapeptide crosslinked tetrapeptide (A2pm->D-ala) tetrapeptide corsslinked tetrapeptide (A2pm->D-ala)) (middle of chain) | periplasm | - | ftsI [SSON_0092] or mrdA [SSON_0589] or mrcA [SSON_3527] or mrcB [SSON_0161] | -
Murein D,D-carboxypeptidase (murein5px4px4p) (periplasm) | H2O + Three disacharide linked murein units (pentapeptide crosslinked tetrapeptide (A2pm->D-ala) tetrapeptide corsslinked tetrapeptide (A2pm->D-ala)) (middle of chain) → D-Alanine + Three disacharide linked murein units (tetrapeptide crosslinked tetrapeptide (A2pm->D-ala) & tetrapeptide corsslinked tetrapeptide (A2pm->D-ala)) (middle of chain) | periplasm | 3.4.16.4 | dacA [SSON_0586] or dacB [SSON_3330] or dacD [SSON_2080] | -